Organism: Desulfomicrobium baculatum DSM 4028
Source: RegPrecise 3
Regulator type: Transcription factor
Size: 3 genes in 1 operons
Method: comparative genomics reconstruction; positions are relative to the first gene's start codon

Regulated operons:
- Dbac_2711-Dbac_2712-Dbac_2713. Sites: AATGCAGCATTTTGCACA at -190 (score 5.3); TGTGCAACAGGCGGTACA at -161 (score 5.3). Genes: Dbac_2711: zinc resistance-associated protein; Dbac_2712: PAS/PAC sensor signal transduction histidine kinase; Dbac_2713: two component, sigma54 specific, transcriptional regulator, Fis family.

Regulon: DVU1419 regulon
Regulator family: Fis
Regulator locus tag: Dbac_2713
Regulog: DVU1419 - Desulfovibrionales
